RHEA:34779: 3alpha-hydroxysteroid dehydrogenase (Re-specific)

Enzyme classification: EC 1.1.1.213, 3alpha-hydroxysteroid dehydrogenase (Re-specific); EC 1.1.1.357, 3alpha-hydroxysteroid 3-dehydrogenase; EC 1.1.1.50, 3alpha-hydroxysteroid 3-dehydrogenase (Si-specific)
Equation: a 3alpha-hydroxysteroid + NAD(+) = a 3-oxosteroid + NADH + H(+)
Left side:
- a 3alpha-hydroxysteroid [3α-hydroxy steroid]: CHEBI:36835; formula C19H31OR, charge 0; SMILES *C1CCC2C3CCC4C[C@H](O)CCC4(C)C3CCC12C
- NAD(+) [NAD(1−)]: CHEBI:57540; formula C21H26N7O14P2, charge -1; SMILES NC(=O)c1ccc[n+]([C@@H]2O[C@H](COP(=O)([O-])OP(=O)([O-])OC[C@H]3O[C@@H](n4cnc5c(N)ncnc54)[C@H](O)[C@@H]3O)[C@@H](O)[C@H]2O)c1
Right side:
- a 3-oxosteroid [3-oxo steroid]: CHEBI:47788; formula C19H29OR, charge 0; SMILES *C1CCC2C3CCC4CC(=O)CCC4(C)C3CCC12C
- NADH [NADH(2−)]: CHEBI:57945; formula C21H27N7O14P2, charge -2; SMILES NC(=O)C1=CN([C@@H]2O[C@H](COP(=O)([O-])OP(=O)([O-])OC[C@H]3O[C@@H](n4cnc5c(N)ncnc54)[C@H](O)[C@@H]3O)[C@@H](O)[C@H]2O)C=CC1
- H(+) [hydron]: CHEBI:15378; formula H, charge 1; SMILES [H+]
Reaction SMILES (left to right): *C1CCC2C3CCC4C[C@H](O)CCC4(C)C3CCC12C.NC(=O)C1=CC=C[N+]([C@@H]2O[C@H](COP(=O)([O-])OP(=O)([O-])OC[C@H]3O[C@@H](N4C=NC5=C4N=CN=C5N)[C@H](O)[C@@H]3O)[C@@H](O)[C@H]2O)=C1>>*C1CCC2C3CCC4CC(=O)CCC4(C)C3CCC12C.NC(=O)C1=CN([C@@H]2O[C@H](COP(=O)([O-])OP(=O)([O-])OC[C@H]3O[C@@H](N4C=NC5=C4N=CN=C5N)[C@H](O)[C@@H]3O)[C@@H](O)[C@H]2O)C=CC1.[H+]
Status: approved, chemically balanced.
Gene Ontology function: GO:0140169 3-alpha-hydroxysteroid 3-dehydrogenase [NAD(P)+] activity
Cross-references: KEGG R10422; MetaCyc RXN-13688
Specific form of: a secondary alcohol + NAD(+) = a ketone + NADH + H(+) (RHEA:10740)
General form of 1 reaction(s):
- androstan-3alpha,17beta-diol + NAD(+) = 17beta-hydroxyandrostanone + NADH + H(+) (RHEA:22400)

Enzymes curated in Swiss-Prot (3 proteins, 3 organisms):
- Comamonas testosteroni (Pseudomonas testosteroni): hsdA, 3-alpha-hydroxysteroid dehydrogenase/carbonyl reductase (P80702)
- Pseudomonas sp: 3-alpha-hydroxysteroid dehydrogenase/carbonyl reductase (P80701)
- Rattus norvegicus (Rat): Akr1c9, 3-alpha-hydroxysteroid dehydrogenase (P23457)

Literature: PMID:11165022, PMID:9415401
